Relations of Homo sapiens LSM3 in Comparative Toxicogenomics Database, through Pathway Commons
Gene-to-gene relations here were derived automatically, often by joining two papers through a shared chemical. They need not mean that one gene acts on the other.

LSM3 has its state changed by AQP7 [PMID 11972053, 32406909]; AQP9 [PMID 11972053, 19341753, 32406909]; AS3MT [PMID 28537708, 32406909]; CTSL [PMID 23968587, 32406909]; GSTO1 [PMID 16930657, 32406909]; PNP [PMID 12928150, 19248796, 32406909]; SLCO1B1 [PMID 16479312, 32406909].
LSM3 is affected by CD437 [PMID 12958071]; CGP 52608 [PMID 28238834]; Lactic Acid [PMID 30851411]; Yessotoxin [PMID 30679557]; acrylamide [PMID 32763439]; arsenite(3-) [PMID 32406909]; benzo[a]pyrene [PMID 27901495]; bisphenol A [PMID 29275510, 30903817, 33221593]; cobalt dichloride [PMID 19376846]; copper(II) sulfate [PMID 19549813]; cyclosporin A [PMID 25562108]; ivermectin [PMID 32959892]; methylmercury chloride [PMID 28001369]; phenobarbital [PMID 19159669, 23091169]; ribonucleotide; sodium arsenite [PMID 28595984, 29361514, 34032870]; torkinib [PMID 30679557].
LSM3 is in a complex with G3BP1; RORA.